Regulated entity: MCOLN1
Type: protein
Organism: Homo sapiens
Identifier: Q9GZU1
Protein name: Mucolipin-1

Curated causal relations that act on it:
1. FIG4 (Polyphosphoinositide phosphatase) up-regulates the activity of MCOLN1 (indirect).
  Evidence (PMID 23165282; Homo sapiens): PI(3,5)P2 begins to be synthesized on endosomal membranes and is additionally required for the activation of lysosomal TRPML1/MCOLN1 channels. Thus, a deficiency of FIG4/PI(3,5)P2 would impair TRPML1/MCOLN1 channel function, leading to the accumulation of calcium in the lysosomes.
2. TFE3 (Transcription factor E3) increases the expression of MCOLN1 by transcriptional regulation (indirect).
  Evidence (PMID 24448649): Overexpression of TFE3 in ARPE-19 cells increased the mRNA abundance of 16 of the 17 genes tested, including those encoding several subunits of the v-ATPase (ATP6V0B1, ATP6V0D1, ATP6V0D2, and ATP6V1C1), lysosomal transmembrane proteins (CD63, CLCN7, CLCN3, LAMP1, and MCOLN1), and lysosomal hydrolases (GAA, GBA, GLA, CTSA, CTSD, CTSF, CTSS, and HEXA) (Fig. 5A). Western blotting confirmed the increase in several lysosomal proteins including LAMP1, RagC (encoded by RRAGC), cathepsin D (encoded by CTSD), and ATP6V1C1 in TFE3-overexpressing cells (fig. S5A).
3. PRKACA (cAMP-dependent protein kinase catalytic subunit alpha) down-regulates MCOLN1 by phosphorylation at Ser557 (SGKFRRGsGSACSLL), Ser559 (KFRRGSGsACSLLCC).
  Evidence (PMID 17988215; Homo sapiens): The stimulatory effect of h89 on mcoln1 function was not observed when ser(557) and ser(559) were mutated to alanine residues, indicating that these two residues are essential for pka-mediated negative regulation of mcoln1.